Reaction: NADH (MNXM10) + H(+) (MNXM1) + 2-phenylacetaldehyde (MNXM473) = 2-phenylethanol (MNXM2476) + NAD(+) (MNXM8)
Mass and charge balanced.
Compounds:
- NADH (MNXM10; chebi:57945), C21H27N7O14P2, charge -2, SMILES NC(=O)C1=CN([C@@H]2O[C@H](COP(=O)([O-])OP(=O)([O-])OC[C@H]3O[C@@H](N4C=NC5=C4N=CN=C5N)[C@H](O)[C@@H]3O)[C@@H](O)[C@H]2O)C=CC1
- H(+) (MNXM1; mnx:PROTON), H, charge 1, SMILES [H+]
- 2-phenylacetaldehyde (MNXM473; chebi:16424), C8H8O, charge 0, SMILES O=CCC1=CC=CC=C1
- 2-phenylethanol (MNXM2476; chebi:49000), C8H10O, charge 0, SMILES OCCC1=CC=CC=C1
- NAD(+) (MNXM8; chebi:57540), C21H26N7O14P2, charge -1, SMILES NC(=O)C1=CC=C[N+]([C@@H]2O[C@H](COP(=O)([O-])OP(=O)([O-])OC[C@H]3O[C@@H](N4C=NC5=C4N=CN=C5N)[C@H](O)[C@@H]3O)[C@@H](O)[C@H]2O)=C1

The same reaction in each source database:
- BiGG: Nicotinamide adenine dinucleotide + 2 phenylethanol C8H10O = H+ + Nicotinamide adenine dinucleotide - reduced + Phenylacetaldehyde
- BiGG: 2 phenylethanol C8H10O + Nicotinamide adenine dinucleotide = H+ + Nicotinamide adenine dinucleotide - reduced + Phenylacetaldehyde
- KEGG: Phenylethyl alcohol + NAD+ <=> Phenylacetaldehyde + NADH + H+
- MetaCyc: 2-phenylethanol + NAD+ <=> H+ + phenylacetaldehyde + NADH
- Rhea: 2-phenylacetaldehyde + NADH + H(+) = 2-phenylethanol + NAD(+)
- SABIO-RK: NAD+ + Phenylethyl alcohol = NADH + H+ + Phenylacetaldehyde
- ModelSEED: NAD + 2-phenylethanol = NADH + H+ + alpha-Tolualdehyde
- ModelSEED: NADH + H+ + alpha-Tolualdehyde = NAD + 2-phenylethanol

Names: Aldehyde dehydrogenase 2 phenylethanol NAD; Aldehyde dehydrogenase 2 phenylethanol NAD mitochondrial; phenylethylalcohol:NAD+ oxidoreductase; Phenylethylalcohol:NAD+ oxidoreductase; R02611; aldehyde dehydrogenase (2-phenylethanol, NAD); RXN-7700.m; RXN-7700.d; RXN-7700.e; RXN-7700.n; alcohol dehydrogenase; aryl-alcohol dehydrogenase
EC numbers: 1.1.1.1 (alcohol dehydrogenase); 1.1.1.90 (aryl-alcohol dehydrogenase)
Source identifiers: BiGG ALCD25xi, BiGG ALCD25xim, KEGG R02611, MetaCyc RXN-7700, Rhea 63740, SABIO-RK 2516, ModelSEED rxn01902, ModelSEED rxn24403, ModelSEED rxn28356, ModelSEED rxn38429, ModelSEED rxn38430
MetaNetX MNXR95722
